PSMB5: innate immunity interactions
Curated in InnateDB. Organism: Homo sapiens.

PSMB5 interacts with IKBKAP (physical association). anti tag coimmunoprecipitation, embryonic kidney cell line, PMID 18303054; affinity chromatography technology, PMID 18303054
PSMB5 interacts with TRAF6 (physical association). tandem affinity purification, PMID 14743216; anti tag coimmunoprecipitation, embryonic kidney cell line, PMID 14743216; affinity chromatography technology, PMID 14743216